Automatic matches of the figure's words to Homo sapiens gene names (unchecked): TGFBR2, TGFBR1, ACVR1, SMAD4
Automatic matches of the figure's words to Mus musculus gene names (unchecked): Tgfbr2, Tgfbr1, Acvr1, Smad4

Caption: Parallel activin and TGFβ signaling in advanced colon cancer. TGFβ and activin both share SMAD4 signaling to upregulate p21. However, in colon cancer, there is ligand-specific SMAD4-independent signaling utilizing distinct mitogenic signaling. Moreover, activin dominantly induces downregulation of p21 via PI3K/Akt signaling over early SMAD4-dependent p21 upregulation in colon cancer (non-dominant pathway indicated in grey). Net nuclear p21 expression in colon cancer may be a functional surrogate of intact TGFβ/SMAD growth suppression and a negative possible predictor of growth enhancing response to TGFβ pathway inhibition. In contrast, colon cancers with loss of nuclear p21 may benefit from activin, TGFβ or combination inhibitory therapy. In summary, there is complex parallel signaling with feedback loops operative in colon cancer downstream of activin and TGFβ. In order to predict net functional effects of targeted pathway disruption on tumor behavior, it is crucial that the interplay of pathways is fully appreciated to minimize unwanted side effects
Paper: Activin and TGFβ use diverging mitogenic signaling in advanced colon cancer. Jessica Bauer, et al. Mol Cancer. 2015;14:182. PMC4619565, F7
Pathway figure: Parallel activin and TGFB signaling in advanced colon cancer
